Reaction: 1-18:1(9Z)-2-lysophosphatidylcholine + (9Z,12Z,15Z)-octadecatrienoate = Phosphatidylcholine(18:1(9Z)/18:3(9Z,12Z,15Z)) + H2O
Not balanced or not checked.
Compounds:
- 1-18:1(9Z)-2-lysophosphatidylcholine (MNXM1091652; biggM:1agpc181)
- (9Z,12Z,15Z)-octadecatrienoate (MNXM1108303; chebi:32387), C18H29O2, charge -1, SMILES CC/C=C\C/C=C\C/C=C\CCCCCCCC(=O)[O-]
- Phosphatidylcholine(18:1(9Z)/18:3(9Z,12Z,15Z)) (MNXM1093767; biggM:pc1819Z183n3)
- H2O (WATER; mnx:WATER), H2O, charge 0, SMILES [H]O[H]

The same reaction in each source database:
- BiGG: H+ + Alpha-Linolenic acid, C18:3, n-3 + 1-18:1(9Z)-2-lysophosphatidylcholine = H2O H2O + Phosphatidylcholine(18:1(9Z)/18:3(9Z,12Z,15Z))

Names: Phospholipase A2 (18:1(9Z)/18:3(9Z,12Z,15Z)) (phosphatidylcholine)

Source identifiers: BiGG PLA2PC_OLE_ALNA_c
MetaNetX MNXR160908
